1''-O-acetyl-ADP-alpha-D-ribose + H2O = ADP-D-ribose + acetate + H(+)
Rhea reaction RHEA:58112

Left side:
- 1''-O-acetyl-ADP-alpha-D-ribose [1''-O-acetyl-ADP-α-D-ribose(2−)]: CHEBI:142511; formula C17H23N5O15P2, charge -2; SMILES CC(=O)O[C@H]1O[C@H](COP(=O)([O-])OP(=O)([O-])OC[C@H]2O[C@@H](n3cnc4c(N)ncnc43)[C@H](O)[C@@H]2O)[C@@H](O)[C@H]1O
- H2O [water]: CHEBI:15377; formula H2O, charge 0; SMILES O
Right side:
- ADP-D-ribose [ADP-D-ribose(2−)]: CHEBI:57967; formula C15H21N5O14P2, charge -2; SMILES Nc1ncnc2c1ncn2[C@@H]1O[C@H](COP(=O)([O-])OP(=O)([O-])OC[C@H]2OC(O)[C@H](O)[C@@H]2O)[C@@H](O)[C@H]1O
- acetate: CHEBI:30089; formula C2H3O2, charge -1; SMILES CC(=O)[O-]
- H(+) [hydron]: CHEBI:15378; formula H, charge 1; SMILES [H+]
Reaction SMILES (left to right): CC(=O)O[C@H]1O[C@H](COP(=O)([O-])OP(=O)([O-])OC[C@H]2O[C@@H](N3/C=N\C4=C(N)N=CN=C43)[C@H](O)[C@@H]2O)[C@@H](O)[C@H]1O.[H]O[H]>>NC1=C2/N=C\N([C@@H]3O[C@H](COP(=O)([O-])OP(=O)([O-])OC[C@H]4OC(O)[C@H](O)[C@@H]4O)[C@@H](O)[C@H]3O)C2=NC=N1.CC(=O)[O-].[H+]
Status: approved, chemically balanced.

Enzymes curated in Swiss-Prot (7 proteins, 7 organisms):
- Homo sapiens (Human): ADPRS, ADP-ribosylhydrolase ARH3 (Q9NX46; physiological direction left-to-right; experimental; PMID:17075046, PMID:21498885)
- Bos taurus (Bovine): ADPRS, ADP-ribosylhydrolase ARH3 (Q3SYV9; by similarity)
- Danio rerio (Zebrafish) (Brachydanio rerio): adprs, ADP-ribosylhydrolase ARH3 (Q66HT8; by similarity)
- Gallus gallus (Chicken): ADPRS, ADP-ribosylhydrolase ARH3 (Q5ZI51; by similarity)
- Latimeria chalumnae (Coelacanth): adprs, ADP-ribosylhydrolase ARH3 (H3BCW1; by similarity)
- Mus musculus (Mouse): Adprs, ADP-ribosylhydrolase ARH3 (Q8CG72; by similarity)
- Xenopus tropicalis (Western clawed frog) (Silurana tropicalis): adprs, ADP-ribosylhydrolase ARH3 (Q28FQ6; by similarity)

Literature: PMID:21498885
